EC 5.4.3.3: beta-lysine 5,6-aminomutase (BRENDA) (part 1 of 2)
Reaction: (3S)-3,6-diaminohexanoate = (3S,5S)-3,5-diaminohexanoate
Class: Isomerases > Intramolecular transferases > Transferring amino groups
Synonyms: (R)-lysine mutase, 5,6-LAM, Aminomutase, beta-lysine 5,6-, beta-Lysine mutase, L-beta-Lysine 5,6-aminomutase, L-beta-Lysine mutase, lysine 5,6-aminomutase
BRENDA pathways: lysine metabolism
KEGG pathways: Lysine degradation
MetaCyc pathways: L-lysine fermentation to acetate and butanoate

Protein in Acetoanaerobium sticklandii: studied in [Stadtman 1968, Stadtman 1971, Baker 1973, Kunz 1978, Retey 1978, Stadtman 1967, Morley 1970, Morley 1972, Morley 1971, Chang 2000, Berkovitch 2004, Tseng 2007, Maity 2009, Frey 2011, Maity 2013, Maity 2014, Chen 2011, Chen 2013]; kamD (E3PRJ5), kamE (E3PRJ4) (alpha- and beta-subunits) [Maity 2015, Lo 2016]
Reaction and mechanism in Acetoanaerobium sticklandii: (3S)-3,6-diaminohexanoate = (3S,5S)-3,5-diaminohexanoate (steric course and mechanistic aspects) [Retey 1978]; (3S)-3,6-diaminohexanoate = (3S,5S)-3,5-diaminohexanoate (radical catalytic mechanism) [Maity 2013]; (3S)-3,6-diaminohexanoate = (3S,5S)-3,5-diaminohexanoate (catalytic mechanism, overview) [Maity 2014]; D-lysine = (2R,5S)-2,5-diaminohexanoate (catalytic mechanism, overview) [Maity 2014]; (3S)-3,6-diaminohexanoate = (3S,5S)-3,5-diaminohexanoate (radical stabilization is crucial in the mechanism of action of lysine 5,6-aminomutase, role of Tyr263alpha. The enzyme utilizes free radical intermediates to mediate 1,2-amino group rearrangement, during which an elusive high-energy aziridincarbinyl radical is proposed to be central in the mechanism of action. The aziridincarbinyl radical acts either as a spin-relay device or serves as an anchor for the pyridine ring of pyridoxal-5' -phosphate through aromatic PI-stacking interactions during spin transfer, detailed overview) [Chen 2011]; D-lysine = (2R,5S)-2,5-diaminohexanoate (radical stabilization is crucial in the mechanism of action of lysine 5,6-aminomutase, role of Tyr263alpha. The enzyme utilizes free radical intermediates to mediate 1,2-amino group rearrangement, during which an elusive high-energy aziridincarbinyl radical is proposed to be central in the mechanism of action. The aziridincarbinyl radical acts either as a spin-relay device or serves as an anchor for the pyridine ring of pyridoxal-5' -phosphate through aromatic PI-stacking interactions during spin transfer, detailed overview) [Chen 2011]; (3S)-3,6-diaminohexanoate = (3S,5S)-3,5-diaminohexanoate (catalytic mechanism, the closed-state of the enzyme is required to bring the cofactors adenosylcobalamin and pyridoxal 5'-phosphate and the substrate into proximity for the radical-mediated 1,2-amino group migration. This process is achieved by transaldimination of the pyridoxal 5'-phosphate-Lys144beta internal aldimine with the pyridoxal 5'-phosphate-substrate external aldimine) [Chen 2013]; D-lysine = (2R,5S)-2,5-diaminohexanoate (catalytic mechanism, the closed-state of the enzyme is required to bring the cofactors adenosylcobalamin and pyridoxal 5'-phosphate and the substrate into proximity for the radical-mediated 1,2-amino group migration. This process is achieved by transaldimination of the pyridoxal 5'-phosphate-Lys144beta internal aldimine with the pyridoxal 5'-phosphate-substrate external aldimine) [Chen 2013]
Reaction and mechanism in Acetoanaerobium sticklandii: (3S)-3,6-diaminohexanoate = (3S,5S)-3,5-diaminohexanoate (reaction mechanism, detailed overview) [Maity 2015]; (3S)-3,6-diaminohexanoate = (3S,5S)-3,5-diaminohexanoate (in the first step of the proposed catalytic cycle the enzyme accepts the substrate in the open state. Substrate interactions with the active site residues initiate an external aldimine formation with PLP breaking the pyridoxal 5'-phosphate-lys144beta internal aldimine, which results in two simultaneous events: (1) the domain motion brings dAdoCbl close to the pyridoxal 5'-phosphate-substrate adduct and locks the enzyme in the catalytically active closed state and (2) cleavage of the Co-C bond of dAdoCbl generates the 5'-deoxyadenosyl radical and cob(II)alamin. Hydrogen abstraction by 5'-deoxyadenosyl radical from the substrate generates deoxyadenosine and the substrate related radical that undergoes radical isomerization via a hypothetical azacyclopropylcarbinyl radical to afford the product related radical. Hydrogen abstraction by the product related radical from deoxyadenosine generates the product-pyridoxal 5'-phosphate adduct and 5'-deoxyadenosyl radical. Finally, transition from the closed state to open state occurs, which allows the release of the product and reformation of dAdoCbl and the internal aldimine) [Lo 2016]
Natural substrates and products in Acetoanaerobium sticklandii: D-alpha-Lysine -> ? (enzyme of lysine fermentation pathway) [Morley 1970]; L-lysine <=> 2,5-diaminohexanoate (first step in D-lysine catabolism) [Chang 2000]; (3S)-3,6-diaminohexanoate -> (3S,5S)-3,5-diaminohexanoate [Maity 2009]; (3S)-3,6-diaminohexanoate <=> (3S,5S)-3,5-diaminohexanoate [Maity 2013, Maity 2014, Chen 2011, Chen 2013, Maity 2015, Lo 2016]; D-lysine <=> 2,5-diaminohexanoate [Maity 2014, Chen 2011, Chen 2013]
Substrates and products in Acetoanaerobium sticklandii: 3,6-Diaminohexanoate -> 3,5-Diaminohexanoate (r) [Stadtman 1968, Stadtman 1971]; 3,6-Diaminohexanoate -> 3,5-Diaminohexanoate [Baker 1973]; 3,6-Diaminohexanoate -> 3,5-Diaminohexanoate (product: (3S,5S)-3,5-diaminohexanoate) [Kunz 1978]; 3,6-Diaminohexanoate -> 3,5-Diaminohexanoate ((3S)-beta-lysine; product: (3S,5S)-3,5-diaminohexanoate) [Retey 1978]; D-alpha-Lysine -> 2,5-Diaminohexanoate [Stadtman 1967, Morley 1970, Morley 1972, Morley 1971]; L-lysine <=> 2,5-diaminohexanoate [Chang 2000]; L-beta-lysine <=> L-3,5-diaminohexanoate [Maity 2009]; (S)-beta-lysine <=> 3,5-diaminohexanoate [Frey 2011]; 4-thia-(R)-lysine -> ? (4-thia-(R)-lysine reacts with the complex of pyridoxal 5'-phosphate, adenosylcobalamin, and lysine 5,6-aminomutase to generate cob(II)alamin, 5'-deoxyadenosine, and 4-thialysine-based free radicals) [Frey 2011]; 4-thia-(S)-lysine -> ? (4-thia-(S)-lysine reacts with the complex of pyridoxal 5'-phosphate, adenosylcobalamin, and lysine 5,6-aminomutase to generate cob(II)alamin, 5'-deoxyadenosine, and 4-thialysine-based free radicals) [Frey 2011]; 5-fluorolysine as substrate binding in the active site: computational simulations, the enzyme 5,6-LAM abstracts the hydrogen atom rather than the fluorine at C5 of 5-fluorolysine and subsequent rearrangement mimicking the similar mechanism as the natural substrate of the enzyme [Maity 2013]; (3R)-3,6-diaminohexanoate <=> (3R,5S)-3,5-diaminohexanoate [Maity 2014]; the enzyme can accept D-lysine and L-beta-lysine. The enzyme employs radical generating capability of coenzyme B12, i.e. 5'-deoxyadenosylcobalamin, and ability of pyridoxal 5'-phosphate, i.e. vitamin B6, to stabilize high-energy intermediates for performing challenging 1,2-amino rearrangements between adjacent carbons [Maity 2014]; the enzyme can accept D-lysine, L-lysine, and L-beta-lysine. The enzyme employs radical generating capability of coenzyme B12, i.e. 5'-deoxyadenosylcobalamin, and ability of pyridoxal-5'-phosphate, i.e.vitamin B6, to stabilize high-energy intermediates for performing challenging 1,2-amino rearrangements between adjacent carbons [Maity 2014]; the enzyme can accept D-lysine and L-beta-lysine [Chen 2011, Chen 2013]; D-lysine <=> 2,5-diaminohexanoate [Maity 2015, Lo 2016]; lysine 5,6-aminomutase, 5,6-LAM, catalyzes the reversible amino shift between C6 and C5 of D-lysine and L-beta-lysine. 5,6-LAM is a 5'-deoxyadenosylcobalamin and pyridoxal 5'-phosphate co-dependent radical enzyme, molecular mechanism of the open-closed protein conformational cycle transitions and coupled substrate binding, activation and product release events in lysine 5,6-aminomutase, overview [Lo 2016]
Cofactors in Acetoanaerobium sticklandii: ATP [Stadtman 1968]; Cobalamin (required as cofactor) [Stadtman 1968]; FAD (required) [Stadtman 1968]; alpha-(adenyl)-Co-5'-deoxyadenosyl cobamide (tightly bound) [Stadtman 1971]; ATP (or 2'-deoxyATP required) [Stadtman 1971]; FAD (stimulates) [Stadtman 1971]; Cobalamin (dependent on) [Baker 1973, Kunz 1978]; pyridoxal 5'-phosphate (absolutely dependent on, Km: 0.00022 mM) [Baker 1973]; ATP (required) [Stadtman 1967]; Cobalamin (required) [Stadtman 1967, Morley 1970]; FAD (slight activation) [Stadtman 1967]; ATP (or phosphonic acid analogs, stimulates, allosteric effector) [Morley 1970]; pyridoxal 5'-phosphate (required) [Morley 1970]; Cobalamin (required, directly involved in the catalysis of the amino group migration) [Morley 1972]; pyridoxal 5'-phosphate [Morley 1972, Chang 2000, Maity 2009, Frey 2011, Maity 2015, Lo 2016]; Cobalamin (coenzyme serves as carrier of the hydrogen that is transferred) [Morley 1971]; adenosylcobalamine [Chang 2000]; adenosylcobalamin (Km value 6.1 mM, in presence of S-subunit of D-ornithine aminomutase, Km value 3.5 mM, in presence of ATP and S-subunit of D-ornithine aminomutase, Km value 1.9 mM) [Tseng 2007]; pyridoxal 5'-phosphate (Km value 3.9 mM, in presence of S-subunit of D-ornithine aminomutase, Km value 3.0 mM, in presence of ATP and S-subunit of D-ornithine aminomutase, Km value 2.4 mM) [Tseng 2007]; adenosylcobalamin [Maity 2009, Frey 2011]; 5'-deoxyadenosylcobalamin (dependent on) [Maity 2013, Chen 2011, Chen 2013]; pyridoxal 5'-phosphate (dependent on, molecular modeling in the reaction) [Maity 2013]; 5'-deoxyadenosylcobalamin (shows ability to produce highly reactive 5'-deoxyadenosyl radical in enzymatic environments, situated in the Rossmann domain in the crystal structure, and separated from pyridoxal 5'-phosphate) [Maity 2014]; 5'-deoxyadenosylcobalamin (shows ability to produce highly reactive 5'-deoxyadenosyl radical in enzymatic environments, situated in the Rossmann domain in the crystal structure, and separated from pyridoxal-5'-phosphate) [Maity 2014]; pyridoxal 5'-phosphate (stabilizes high-energy intermediates for performing challenging 1,2-amino rearrangements between adjacent carbons, bound at the top of the TIM barrel domain and separated from 5'-deoxyadenosylcobalamin, binding site structure involving residues Tyr263, Asn299, Arg184, Arg268, Ser189, Gly187, Gln188, and Ser189, overview) [Maity 2014]; pyridoxal 5'-phosphate (dependent on) [Chen 2011, Chen 2013]
Cofactors in Acetoanaerobium sticklandii: the closed-state of the enzyme is required to bring the cofactors adenosylcobalamin and pyridoxal 5'-phosphate and the substrate into proximity for the radical-mediated 1,2-amino group migration. This process is achieved by transaldimination of the pyridoxal 5'-phosphate-Lys144beta internal aldimine with the pyridoxal 5'-phosphate-substrate external aldimine [Chen 2013]; 5'-deoxyadenosylcobalamin [Maity 2015, Lo 2016]; lysine 5,6-aminomutase is a 5'-deoxyadenosylcobalamin and pyridoxal 5'-phosphate co-dependent radical enzyme, formation of internal aldimine with pyridoxal 5'-phosphate and pyridoxal 5'-phosphate-N-oxide [Maity 2015]; lysine 5,6-aminomutase shows flexibility toward cofactor analogue pyridoxal 5'-phosphate-N-oxide, which can act as a functional cofactor for enzyme 5,6-LAM, kinetics and structure-function analysis, overview [Maity 2015]; lysine 5,6-aminomutase is a 5'-deoxyadenosylcobalamin and pyridoxal 5'-phosphate co-dependent radical enzyme [Lo 2016]
Metals and ions in Acetoanaerobium sticklandii: K+ (monovalent cation required, K+ or Rb+) [Stadtman 1968]; Mg2+ (required) [Stadtman 1968, Stadtman 1967]; Rb+ (monovalent cation required, K+ or Rb+) [Stadtman 1968]; K+ (stimulates) [Stadtman 1971]; Mg2+ (Mg2+ or Mn2+ required) [Stadtman 1971]; Mn2+ (Mg2+ or Mn2+ required) [Stadtman 1971]; Rb+ (stimulates) [Stadtman 1971]; K+ (monovalent cation, e.g. K+ required) [Baker 1973]; K+ (stimulation by monovalent cations, K+ or NH4+) [Stadtman 1967, Morley 1970]; NH4+ (stimulation by monovalent cations, K+ or NH4+) [Stadtman 1967, Morley 1970]; Mg2+ (stimulates) [Morley 1970]; Zn2+ (purified KamDE contains a substantial quantity of metal ions, primarily Zn2+) [Chang 2000]
Activators (+) in Acetoanaerobium sticklandii: mercaptan (required) [Stadtman 1968, Stadtman 1971, Morley 1970]; pyruvate (required) [Stadtman 1968, Stadtman 1971]; 2'-deoxyATP (or ATP required) [Stadtman 1971]; 2-oxobutanoate (can partially replace pyruvate, which is required for reaction) [Stadtman 1971]; 2'-deoxyATP (stimulates) [Baker 1973]; mercaptan (e.g. 1,4-dimercaptothreitol required) [Stadtman 1967]; ATP (protein KamDE comprised of the 30000 and 51000 Da subunits of the E1 component of D-alpha-lysine aminomutase is catalytically active in absence of the third 128000 Da subunit, but ATP no longer has a regulatory effect on it. The S subunit of D-ornithine aminomutase, OraS, is capable of forming a complex with KamDE and restores the enzymes ATP-dependent allosteric regulation. ATP lowers the Km value of the KamDE-OraS complex for adenosylcobalamin and pyridoxal phosphate) [Tseng 2007]; ATP (is an allosteric regulator) [Maity 2014]; presence of enzyme component E2 in the assay mixture induces ATP to activate enzyme component E1 allosterically [Maity 2014]
Inhibitors (-) in Acetoanaerobium sticklandii: AsO2- [Stadtman 1968]; iodoacetamide [Stadtman 1968, Morley 1970]; Ca2+ [Stadtman 1971]; Co2+ [Stadtman 1971]; iodoacetamide (cobamide enzyme compound is unaffected, sulfhydryl enzyme compounds is rapidly inactivated) [Stadtman 1971]; NH4+ [Stadtman 1971]; Tris (and analogs) [Stadtman 1971]; Diethanolamine/HCl [Baker 1973]; hydrazine [Baker 1973, Morley 1972]; Hydroxyadenylcobamide (formed during isolation by degradation of enzyme-bound cobamide, strong inhibitor, tightly bound to the protein. Incubation with cobalamin, Mg2+, a mercaptan, and pyridoxal 5'-phosphate displaces the hydroxyadenylcobamide and markedly activates the enzyme) [Baker 1973]; hydroxylamine [Baker 1973, Morley 1972]; Isonicotinic acid hydrazide [Baker 1973, Morley 1972]; during catalysis under conditions where the mutase product 3,5-diaminohexanoate is not continuously removed there is extensive cleavage of cobamamide coenzyme to free 5'-deoxyadenosine and cobalamin with concomitant inactivation of the enzyme. This inactivation is prevented by the addition of sulfhydryl protein and ATP, oxygen accelerates inactivation [Baker 1973]; NaBH4 [Baker 1973, Morley 1972]; phenylhydrazine [Baker 1973]; glycoprotein intrinsic factor [Stadtman 1967]; 1,4-diaminobutane [Morley 1970]; 2-amino-n-butanoate [Morley 1970]; 2-amino-n-pentanoic acid [Morley 1970]; 2-aminoisobutanoate [Morley 1970]; 3-amino-n-butanoate [Morley 1970]; 3-aminoisobutanoate [Morley 1970]; 4-amino-n-butanoate [Morley 1970]; 6-amino-n-hexanoic acid [Morley 1970]; acetate [Morley 1970]; Butyrate [Morley 1970]; DL-citrulline [Morley 1970]; DL-delta-hydroxylysine [Morley 1970]; DL-epsilon-N-Acetyllysine [Morley 1970]; DL-Pro [Morley 1970]; L-2,4-diamino-n-butyrate [Morley 1970]; L-beta-Lysine [Morley 1970]; L-Ile [Morley 1970]; L-Orn [Morley 1970]; n-Hexanoate [Morley 1970]; S-aminoethylcysteine [Morley 1970]; 1-Aminoproline (D- and L-form) [Morley 1972]; 3,5-diaminohexanoate [Morley 1972]; N-Acetylimidazole [Morley 1972]; Tetranitromethane [Morley 1972]; homologues of substrate D-lysine, D-2,5-diaminopentanoic acid, 2,4-diaminobutyric acid, and D-2,3-diaminopropionic acid bind to pyridoxal 5'-phosphate as an external aldimine and elicit the 5'-deoxyadenosylcobalamin Co-C bond homolysis and the accumulations of cob(II)alamin and analogue-based radicals. The position for hydrogen atom abstraction from D-2,5-diaminopentanoic acid and 2,4-diaminobutyric acid by the 5'-deoxyadenosyl radical occurs at the carbon adjacent to the imine, resulting in overstabilized radicals by spin delocalization through the imine into the pyridine ring of pyridoxal 5'-phosphate. These radicals block the active site, inhibit the enzyme, and poise the enzyme into two distinct conformations: for even-numbered analogues, the cob(II)alamin remains proximal to and spin-coupled with the analogue-based radical in the closed state while odd-numbered analogues trigger the transition to the open state of the enzyme, inactivation mechanism, overview [Chen 2013]
KM in Acetoanaerobium sticklandii: 0.3 mM for 3,6-Diaminohexanoate [Stadtman 1968]; 0.02 mM for D-Lysine (pH and temperature not specified in the publication) [Maity 2014]; 8.7 mM for (3S)-3,6-diaminohexanoate (pH and temperature not specified in the publication) [Maity 2014]; 20 mM for (3R)-3,6-diaminohexanoate (pH and temperature not specified in the publication) [Maity 2014]; kinetic parameters of enzyme 5,6-LAM are measured using D-lysine or isotope-labeled D-lysine-4,4,5,5-d4 as a substrate, overview [Maity 2015]; 1 mM for D-Lysine (with pyridoxal 5'-phosphate N-oxide as cofactor, pH 8.5, 37°C) [Maity 2015]; 14.2 mM for D-Lysine (with pyridoxal 5'-phosphate as cofactor, pH 8.5, 37°C) [Maity 2015]
kcat in Acetoanaerobium sticklandii: 1 s-1 for D-Lysine (with pyridoxal 5'-phosphate N-oxide as cofactor, pH 8.5, 37°C) [Maity 2015]; 14.2 s-1 for D-Lysine (with pyridoxal 5'-phosphate as cofactor, pH 8.5, 37°C) [Maity 2015]
kcat/KM in Acetoanaerobium sticklandii: 0.0004 mM-1 s-1 for (3R)-3,6-diaminohexanoate (pH and temperature not specified in the publication) [Maity 2014]; 0.48 mM-1 s-1 for (3S)-3,6-diaminohexanoate (pH and temperature not specified in the publication) [Maity 2014]
Specific activity in Acetoanaerobium sticklandii: 19.5 µmol/min/mg (unit defined as the amounts which allows the formation of 0.001 mM NADPH per min in a coupled assay system) [Baker 1973]; 1.08 µmol/min/mg [Morley 1970]; 8.95 µmol/min/mg [Chang 2000]
Function in Acetoanaerobium sticklandii: metabolism (lysine 5,6-aminomutase is essential for the metabolism of L- or D-lysine in anaerobic bacteria) [Maity 2009]; evolution (the enzyme belongs to the class III dAdoCbl-dependent isomerase family) [Maity 2014]; metabolism (the enzyme participates in the second step of the fermentation pathway of lysine in which lysine is converted to acetic acid, ammonia and butyric acid) [Maity 2014]; active site structure, overview. A large-scale domain movement is required for interconversion between the catalytically inactive open form and the catalytically active closed form. The recombinant enzyme (KamDE) containing only E1 is active, but is subjected to suicide inactivation with the substrate. Modeling of the closed conformation of the enzyme, domain motions, overview [Maity 2014]; the closed-state of the enzyme is required to bring the cofactors adenosylcobalamin and pyridoxal 5'-phosphate and the substrate into proximity for the radical-mediated 1,2-amino group migration. This process is achieved by transaldimination of the pyridoxal 5'-phosphate-Lys144beta internal aldimine with the pyridoxal 5'-phosphate-substrate external aldimine [Chen 2013]; malfunction (the D298N, D298A, K370Q, and K370A variants of the alpha-subunits abolish the enzymatic activity in converting D-lysine into D-2,5-diaminohexanoic acid) [Lo 2016]; both Asp298alpha and Lys370alpha are functionally important residues in enzyme 5,6-LAM [Lo 2016]
Variants in Acetoanaerobium sticklandii: protein KamDE comprised of the 30000 and 51000 kDa subunits of the E1 component of D-alpha-lysine aminomutase is catalytically active in absence of the third 12800 kDa subunit, but ATP no longer has a regulatory effect on it. The S subunit of D-ornithine aminomutase, OraS, is capable of forming a complex with KamDE and restores the enzymes ATP-dependent allosteric regulation. OraS protein alone lowers the Km of KamDE for adenosylcobalamin and pyridoxal phosphate [Tseng 2007]; Y263F (the mutation abolishes the enzymatic activity) [Chen 2011]; D298N (site-directed mutagenesis, the mutation of the alpha-subunit reduces the enzymatic activity in converting D-lysine into D-2,5-diaminohexanoic acid) [Lo 2016]; K370A (site-directed mutagenesis, the mutation of the alpha-subunit reduces the enzymatic activity in converting D-lysine into D-2,5-diaminohexanoic acid) [Lo 2016]; K370Q (site-directed mutagenesis, the mutation of the alpha-subunit reduces the enzymatic activity in converting D-lysine into D-2,5-diaminohexanoic acid) [Lo 2016]
Subunits in Acetoanaerobium sticklandii: x * 60000, gel filtration, sulfhydryl component, x * about approximately 150000, gel filtration, cobamide protein component [Stadtman 1971]; tetramer (2 * 32000 + 2 * 52000, SDS-PAGE) [Baker 1973]; tetramer (alpha2,beta2, 2 * 55000 + 2 * 30000, SDS-PAGE) [Chang 2000]; tetramer (alpha2,beta2, 2 * 57261 + 2 * 29191, deduced from nucleotide sequence) [Chang 2000]; protein KamDE comprised of the 30 and 51 kDa subunits of the E1 component of D-alpha-lysine aminomutase is catalytically active in absence of the third 12.8 kDa subunit, but ATP no longer has a regulatory effect on it. The S subunit of D-ornithine aminomutase, OraS, is capable of forming a complex with KamDE and restores the enzymes ATP-dependent allosteric regulation [Tseng 2007]; heterodimer [Frey 2011]; the enzyme comprises two protein components, the core enzyme E1 and an auxiliary activating protein E2. E1 is a 170 kDa heterotetramer composed of 55 kDa alpha-subunits and 30 kDa beta-subunits and formulated as alpha2beta2, whereas the molecular mass of E2 is about 80 kDa. E2 shows dAdoCbl synthetase activity when isolated separately. A large-scale domain movement is required for interconversion between the catalytically inactive open form and the catalytically active closed form [Maity 2014]; tetramer (2 * 55000, alpha-subunit + 2 * 300000, beta-subunit, alpha2beta2) [Maity 2014]; tetramer (alpha2beta2) [Chen 2011]; heterotetramer (alpha2beta2, subunits alpha and beta are encoded by genes kamD and kamE) [Lo 2016]; the beta-Rossmann subunit binds dAdoCbl in a base-off mode with the axial 5,6-dimethylbenzimidazole ligand displaced by His133beta. The alpha-triosephosphate isomerase barrel binds pyridoxal 5'-phosphate, which is also covalently bound as a Schiff base (internal aldimine) to Lys144beta, forming a cross-link between the subunits. The distance between dAdoCbl and pyridoxal 5'-phosphate is 24 A. This configuration represents the open state of the enzyme [Lo 2016]
Molecular weight in Acetoanaerobium sticklandii: 60000 Da (x * 60000, gel filtration, sulfhydryl component, x * about approximately 150000, gel filtration, cobamide protein component) [Stadtman 1971]; 32000 Da (2 * 32000 + 2 * 52000, SDS-PAGE) [Baker 1973]; 52000 Da (2 * 32000 + 2 * 52000, SDS-PAGE) [Baker 1973]; 170000 Da (gel filtration) [Baker 1973]; 250000 Da (gel filtration) [Morley 1970]; 29191 Da (alpha2,beta2, 2 * 57261 + 2 * 29191, deduced from nucleotide sequence) [Chang 2000]; 30000 Da (alpha2,beta2, 2 * 55000 + 2 * 30000, SDS-PAGE) [Chang 2000]; 55000 Da (alpha2,beta2, 2 * 55000 + 2 * 30000, SDS-PAGE) [Chang 2000]; 57261 Da (alpha2,beta2, 2 * 57261 + 2 * 29191, deduced from nucleotide sequence) [Chang 2000]; 55000 Da (2 * 55000, alpha-subunit + 2 * 300000, beta-subunit, alpha2beta2) [Maity 2014]; 300000 Da (2 * 55000, alpha-subunit + 2 * 300000, beta-subunit, alpha2beta2) [Maity 2014]
pH optimum in Acetoanaerobium sticklandii: 8 [Stadtman 1971]; 7.8 (highest activity in triethanolamine/HCl buffer) [Baker 1973]; 9-9.2 (Tris/HCl buffer) [Morley 1970]; 8.5 (electron paramagnetic resonance, EPR, sample preparation) [Maity 2009]; 8.5 (assay at) [Maity 2015]
pH range in Acetoanaerobium sticklandii: 8-10.5 (pH 8.0: about 55% of maximal activity, pH 10.5: about 65% of maximal activity, no activity at pH 7) [Morley 1970]
Temperature optimum in Acetoanaerobium sticklandii: 37 °C [Stadtman 1968]; 37 °C (electron paramagnetic resonance, EPR, sample preparation) [Maity 2009]; 37 °C (assay at) [Maity 2015]
pH stability in Acetoanaerobium sticklandii: 4 (dissociation of complex) [Morley 1970]
Thermal stability in Acetoanaerobium sticklandii: 70 °C (10 min, sulfhydryl component is destroyed, cobamide protein component loses about 40% of its activity) [Stadtman 1971]; 35-55 °C (approx. 50% loss of activity at 43°C after 5 min, almost complete loss of activity at 55°C after 5 min) [Chang 2000]
Stability in Acetoanaerobium sticklandii: highly purified sulfhydryl-enzyme-component is relatively unstable in dilute solutions of low ionic strength. The presence of mercaptans in buffers tends to prevent aggregation. The cobamide enzyme component is stable to a variety of storage conditions even when highly purified [Stadtman 1971]; inactivated by irradiation [Morley 1970]
Storage in Acetoanaerobium sticklandii: -18°C, partially purified enzyme in solutions containing phosphate or ammonium sulfate [Stadtman 1968]; -22°C, stable for at least 3 months. After 6 months, with repeated freezing and thawing, two-third of the original activity remains [Baker 1973]; -15°C, Tris buffer, pH 8.5-9.0, protein concentration of no less than 3 mg/ml, 20-40% loss of activity after 1 month [Morley 1970]; -20°C, 50% glycerol, protein KamDE comprised of the 30000 and 51000 Da subunits of the E1 component of D-alpha-lysine aminomutase can be stored for several months with significant loss of activity [Tseng 2007]
Crystal structure in Acetoanaerobium sticklandii: hanging-drop vapor diffusion method, X-ray structure of substrate-free form, space group P3(1)2(1) with one alphabeta heterodimer per asymmetric unit, a = b = 99.7 A, c = 168.8 A, 2.8 A resolution [Berkovitch 2004]; crystal structure analysis [Maity 2014]
Cloning in Acetoanaerobium sticklandii: expression in Escherichia coli [Chang 2000]; genes kamDE coding for the 30000 and 51000 Da subunits of the E1 component of D-alpha-lysine aminomutase, expression in Escherichia coli [Tseng 2007]; for expression in Escherichia coli cells [Maity 2009]; enzyme expression in Escherichia coli [Maity 2014]; genes kamD and kam E encode subunits alpha and beta [Maity 2015]
Purification in Acetoanaerobium sticklandii: partial [Stadtman 1968]; recombinant and native KamDE [Chang 2000]; protein KamDE comprised of the 30000 and 51000 Da subunits of the E1 component of D-alpha-lysine aminomutase, expression in Escherichia coli [Tseng 2007]; recombinant enzyme from Escherichia coli [Maity 2014]
Names used in Acetoanaerobium sticklandii: KamDE [Chang 2000]; lysine 5,6-aminomutase [Berkovitch 2004, Maity 2009, Maity 2013, Maity 2014, Chen 2011, Chen 2013]; (R)-lysine mutase (formerly) [Frey 2011]; beta-Lysine mutase [Frey 2011]; 5,6-LAM [Maity 2013, Maity 2014, Chen 2011, Chen 2013, Maity 2015, Lo 2016]

References:
[Stadtman 1968] Stadtman, T.C.; Renz, P. Anaerobic degradation of lysine. V. Some properties of the cobamide coenzyme-dependent beta-lysine mutase of Clostridium sticklandii (1968), Arch. Biochem. Biophys., 125, 226-239.
[Stadtman 1971] Stadtman, T.C.; Grant, M.A. L-beta-Lysine mutase (Clostridium sticklandii) (1971), Methods Enzymol., 17B, 206-211.
[Baker 1973] Baker, J.J.; van der Drift, C.; Stadtman, T.C. Purification and properties of beta-lysine mutase, a pyridoxal phosphate and B12 coenzyme dependent enzyme (1973), Biochemistry, 12, 1054-1063.
[Kunz 1978] Kunz, F.; Retey, J.; Arigoni, D.; Tsai, L.; Stadtman, T.C. Die absolute Konfiguration der 3,5-Diaminohexansäure aus der beta-Lysin-Mutase-Reaktion (1978), Helv. Chim. Acta, 61, 1139-1145.
[Retey 1978] Retey, J.; Kunz, F.; Arigoni, D.; Stadtman, T.C. Zur Kenntnis der beta-Lysin-Mutase-Reaktion: Mechanismus und sterischer Verlauf (1978), Helv. Chim. Acta, 61, 2989-2998.
[Stadtman 1967] Stadtman, T.C.; Tsai, L. A cobamide coenzyme dependent migration of the e-amino group of D-lysine (1967), Biochem. Biophys. Res. Commun., 28, 920-926.
[Morley 1970] Morley, C.G.D.; Stadtman, T.C. Studies on the fermentation of D-alpha-lysine. Purification and properties of an adenosine triphosphate regulated B12-coenzyme-dependent D-alpha-lysine mutase complex from Clostridium sticklandii (1970), Biochemistry, 9, 4890-4900.
[Morley 1972] Morley, C.G.D.; Stadtman, T.C. The role of pyridoxal phosphate in the B12-coenzyme-dependent D-alpha-lysine mutase reaction (1972), Biochemistry, 11, 600-605.
[Morley 1971] Morley, C.G.D.; Stadtman, T.C. Studies on the fermentation of D-alpha-lysine. On the hydrogen shift catalyzed by the B12 coenzyme dependent D-alpha-lysine mutase (1971), Biochemistry, 10, 2325-2329.
[Chang 2000] Chang, C.H.; Frey, P.A. Cloning, sequencing, heterologous expression, purification, and characterization of adenosylcobalamin-dependent D-lysine 5, 6-aminomutase from Clostridium sticklandii (2000), J. Biol. Chem., 275, 106-114.
[Berkovitch 2004] Berkovitch, F.; Behshad, E.; Tang, K.H.; Enns, E.A.; Frey, P.A.; Drennan, C.L. A locking mechanism preventing radical damage in the absence of substrate, as revealed by the X-ray structure of lysine 5,6-aminomutase (2004), Proc. Natl. Acad. Sci. USA, 101, 15870-15875.
[Tseng 2007] Tseng, C.H.; Yang, C.H.; Lin, H.J.; Wu, C.; Chen, H.P. The S subunit of D-ornithine aminomutase from Clostridium sticklandii is responsible for the allosteric regulation in D-alpha-lysine aminomutase (2007), FEMS Microbiol. Lett., 274, 148-153.
[Maity 2009] Maity, A.N.; Hsieh, C.P.; Huang, M.H.; Chen, Y.H.; Tang, K.H.; Behshad, E.; Frey, P.A.; Ke, S.C. Evidence for conformational movement and radical mechanism in the reaction of 4-thia-L-lysine with lysine 5,6-aminomutase (2009), J. Phys. Chem. B, 113, 12161-12163.
[Frey 2011] Frey, P.A.; Reed, G.H. Pyridoxal-5'-phosphate as the catalyst for radical isomerization in reactions of PLP-dependent aminomutases (2011), Biochim. Biophys. Acta, 1814, 1548-1557.
[Maity 2013] Maity, A.; Ke, S. 5-Fluorolysine as alternative substrate of lysine 5,6-aminomutase: A computational study (2013), Comp. Theoret. Chem., 1022, 1-5.
[Maity 2014] Maity, A.N.; Chen, Y.H.; Ke, S.C. Large-scale domain motions and pyridoxal-5-phosphate assisted radical catalysis in coenzyme B12-dependent aminomutases (2014), Int. J. Mol. Sci., 15, 3064-3087.
[Chen 2011] Chen, Y.H.; Maity, A.N.; Pan, Y.C.; Frey, P.A.; Ke, S.C. Radical stabilization is crucial in the mechanism of action of lysine 5,6-aminomutase: role of tyrosine-263alpha as revealed by electron paramagnetic resonance spectroscopy (2011), J. Am. Chem. Soc., 133, 17152-17155.
[Chen 2013] Chen, Y.H.; Maity, A.N.; Frey, P.A.; Ke, S.C. Mechanism-based inhibition reveals transitions between two conformational states in the action of lysine 5,6-aminomutase: a combination of electron paramagnetic resonance spectroscopy, electron nuclear double resonance spectroscopy, and density functional (2013), J. Am. Chem. Soc., 135, 788-794.
[Maity 2015] Maity, A.; Lin, H.; Chiang, H.; Lo, H.; Ke, S. Reaction of pyridoxal-5'-phosphate-N-oxide with lysine 5,6-aminomutase Enzyme flexibility toward cofactor analog (2015), ACS Catal., 5, 3093-3099 .
[Lo 2016] Lo, H.H.; Lin, H.H.; Maity, A.N.; Ke, S.C. The molecular mechanism of the open-closed protein conformational cycle transitions and coupled substrate binding, activation and product release events in lysine 5,6-aminomutase (2016), Chem. Commun. (Camb.), 52, 6399-6402 .